A biochemical reaction

Equation:
2 Nitrite + Oxygen <=> 2 Nitrate

Compounds:
  Oxygen (C00007, O2)
  Nitrite (C00088, HNO2)
  Nitrate (C00244, HNO3)

Substrate-product pairs:
  Nitrite / Nitrate (RC02812)

Name of this reaction: nitrite oxidase
KEGG reaction R00800

Comment:
  multi-step reaction (probably identical to R01106+R00081)
